Pathway figure: Tryptophan Metabolism along the kynurenine pathway
Paper: Targeting inflammation to influence mood following spinal cord injury: a randomized clinical trial. David J. Allison, et al. J Neuroinflammation. 2015;12:204. PMC4636770, F1

Caption: Tryptophan Metabolism along the kynurenine pathway. a The kynurenine pathway within the periphery and brain under healthy conditions. Proper enzyme regulation results in a healthy balance of TRP and TRP metabolites. As a result, adequate levels of TRP are available for 5-HT synthesis and properly regulated SERT proteins ensure that extra-cellular concentrations of 5-HT are not depleted. Healthy levels of TRP metabolites within the brain (e.g., QUIN) ensure normal activation of NMDA receptors thereby maintaining healthy hippocampal function and proper regulation of the HPA axis. b The kynurenine pathway within the periphery and brain in a state of chronic inflammation. Elevated levels of pro-inflammatory cytokines cause upregulation of enzymes such as IDO thereby resulting in an increased breakdown of TRP and production of TRP metabolites. As a result, reduced levels of TRP are available for the synthesis of 5-HT. Pro-inflammatory cytokines also upregulate SERT proteins causing further depletion of extra-cellular 5-HT. Elevated levels of TRP metabolites within the brain such as QUIN (potent NMDA agonist) result in over-activation of NMDA receptors, neuronal damage, and potential atrophy. This may also lead to a loss of inhibition of the HPA axis and excessive production of stress hormones
